Pathway figure: Canonical Wnt signaling pathway
Paper: Casein Kinase 1α as a Regulator of Wnt-Driven Cancer. Chen Shen, et al. Int J Mol Sci. 2020 Aug;21(16):5940. PMC7460588, F1
Text mining of the figure suggests these Homo sapiens genes: ZNRF3, RNF43, LRP6, LRP5, SIAH1, APC, BCL9, LEF1, CCND1, DKK1
Text mining of the figure suggests these Mus musculus genes: Znrf3, Rnf43, Lrp6, Lrp5, lgr, dm, Apc, Bcl9, Lef1, Ccnd1, Dkk1, Myc

Caption: The canonical Wnt signaling pathway. In the Wnt off-state (left), β-catenin, the pivotal transcription coactivator of the Wnt pathway, is degraded by the destruction complex in the cytoplasm. Other Wnt effectors, such as frizzled (Fzd) at the membrane and T cell factor (TCF)/lymphoid enhancer-binding factor 1 (LEF1) transcription factors in the nucleus, are also inhibited to maintain low Wnt activity. In the Wnt on-state (right), Wnt ligands trigger the formation of the signalosome to promote Wnt signal transduction. The function of the destruction complex is inhibited, leading to the stabilization of β-catenin. β-catenin then translocates into the nucleus and binds to TCF/LEF1 to form a transcription complex along with other cofactors to initiate Wnt target transcription. LRP5/6: low-density lipoprotein receptor-related protein 5/6; ZNRF3: E3 ubiquitin ligase zinc- and ring-finger protein 3; RNF43: ring-finger protein 43; Dvl: disheveled; AP2: adapter protein 2; APC: adenomatous polyposis coli; CK1α: casein kinase 1α; GSK3: glycogen synthase kinase 3; Gro/TLE: groucho/transducin-like enhancer of split proteins; Pygo: pygopus; BCL9: B cell lymphoma 9 protein; Ebd1: earthbound 1; RSPO: R-spondin family of secreted ligands; LGR: leucine-rich repeat-containing G-protein coupled receptors; HSPG: heparan sulfate proteoglycans; SIAH1: siah E3 ubiquitin ligase 1; PP2A: protein phosphatase 2A.
